# Topors (Topoisomerase I-interacting protein)

Organism: Drosophila melanogaster
Source: UbiBrowser, known E3 ligase substrates

E3 family: RING

Substrates (1):
- hry (hairy): PMID 22199232
